LARGE1: pathway-derived functional interactions
Reactome functional interaction network. Organism: Homo sapiens.

- LARGE1 is functionally linked, without direction, to [same complex] B4GAT1.